Organism: Homo sapiens
Modification: acetylation

Substrates and sites (the sources may list a subunit or partner of the modifying enzyme):
1. H3-3B: Lys10 [SIGNOR; PMID 34811519]; Lys15 [SIGNOR; PMID 34811519]
2. H3-4: Lys10 [SIGNOR; PMID 34811519]; Lys15 [SIGNOR; PMID 34811519]
3. H3-5: Lys10 [SIGNOR; PMID 34811519]; Lys15 [SIGNOR; PMID 34811519]
4. H3-7: Lys10 [SIGNOR; PMID 34811519]; Lys15 [SIGNOR; PMID 34811519]
5. H3C13: Lys10 [SIGNOR; PMID 34811519]; Lys15 [SIGNOR; PMID 34811519]
6. H3C3: Lys10 [SIGNOR; PMID 34811519]; Lys15 [SIGNOR; PMID 34811519]
7. H3Y1: Lys10 [SIGNOR; PMID 34811519]
8. H3Y2: Lys10 [SIGNOR; PMID 34811519]

Enzyme: TAF6L
Protein name: TAF6-like RNA polymerase II p300/CBP-associated factor-associated factor 65 kDa subunit 6L